[6S]-5-Methyltetrahydrofolic Acid and Folic Acid Pregnancy Diets Differentially Program Metabolic Phenotype and Hypothalamic Gene Expression of Wistar Rat Dams Post-Birth
[6S]-5-Methyltetrahydrofolic Acid and Folic Acid Pregnancy Diets Differentially Program Metabolic Phenotype and Hypothalamic Gene Expression of Wistar Rat Dams Post-Birth. Emanuela Pannia, et al. Nutrients. 2021 Jan;13(1):48. PMC7823556, F3a

(A) Gene set enrichment legend, (B) Gene ontology (GO) and (C) Kyoto Encyclopedia of Genes and Genomes (KEGG) and Reactome pathways from custom gene set collections. Legend shows enrichment tests were run for gene sets enriched in “up-regulated”, “down-regulated” or “up- and down-regulated (i.e., differentially expressed)” genes in 5X-MTHF compared to 5X-FA dams using Goseq. Node size is proportional to the number of genes in the pathway set, and the connecting line thickness is proportional to the number of identical genes in connected sets. Outer node colors represent the FDR with multiple test correction (BH, Benjamini-Hochberg’s procedure). An FDR ≤ 0.1 and p ≤ 0.005 was used for enrichment analyses. Genes of interests (*) were validated by qRT-PCR at birth and post-weaning. Red font indicates if the gene was up-regulated and blue font indicates down-regulated genes. The center node color represents the number of identical genes that were from this validated gene list by qRT-PCR that are enriched in other pathways, with 10 being the maximum number of validated genes in a single pathway. Gene set clusters from GO are shown with representative cluster terms. Validated Gene Abbreviations: Cck, cholecystokinin; Crh2, corticotropin-releasing hormone receptor 2; Esr1, estrogen receptor 1; Gaba4a, gamma-aminobutyric acid type A (Gaba) receptor alpha; Gabrd, gaba receptor delta; Gabre, gaba receptor epsilon; Grm2, glutamate receptor 2; Kiss1, kisspeptin; Prhr, prolactin hormone receptor; Prlhr, prolactin-releasing peptide.
